Regulon: HTCS_Ara-2 regulon
Species: Bacteroides thetaiotaomicron VPI-5482
Database: RegPrecise 3
Biological process: Arabinan utilization
Effector: Pectic galactan
Regulator family: [Other]
Regulator locus tag: BT3049
Regulog: HTCS_Ara-2 - Bacteroidaceae
Regulator type: Transcription factor
Regulation mode: activator (repressor)
Size: 6 genes in 3 operons
Method: comparative genomics reconstruction; positions are relative to the first gene's start codon

Regulated operons:
- sbp_Ara-4-susC_Ara-4-susD_Ara-4-BT3044. Site: TGAATGATTC-(11)-TGAATGATTT at -262 (score 9). Genes: sbp_Ara-4 (BT3047): Six-beta-propeller protein, cell surface exposed, putatively involved in arabinan binding; susC_Ara-4 (BT3046): TonB-dependent outer membrane transporter of arabinan oligosaccharides; susD_Ara-4 (BT3045): Outer membrane polysaccharide binding protein for arabinan oligosaccharides; BT3044: Hypothetical protein, presumably involved in arabinan utilization.
- abnX. Site: TGCAAGATTT-(11)-TGGTCGTTTT at -105 (score 8). Genes: abnX (BT3043): Putabtive arabinosidase, GH30 family.
- HTCS_Ara-2. Site: TGAATCATTT-(12)-TACAAGATTT at -81 (score 8.9). Genes: HTCS_Ara-2 (BT3049): Arabinan utilization hybrid two-component system, HTH AraC family.
